# G3X9Z2
Organism: Mus musculus

Ligands in cell-cell communication lists:
C3 (Complement C3): listed by OmniPath ligrecextra; PMID 32196115